snapc4 (ZFIN:ZDB-GENE-030131-5794)
Organism: Danio rerio
Type: Gene Ontology causal activity model

Annotated activities:
- snapc4 acts causally upstream of or within pancreas development [mutant phenotype: PMID 22496837]
- snapc4 acts causally upstream of or within intrahepatic bile duct development [mutant phenotype: PMID 22222761]